urod (ZFIN:ZDB-GENE-000208-18)
GO-CAM causal activity model. Organism: Danio rerio.

Annotated activities:
- urod acts causally upstream of or within porphyrin-containing compound metabolic process [direct assay: PMID 9806541]
- urod has uroporphyrinogen decarboxylase activity [direct assay: PMID 9806541]